Role of autophagy in antigen presentation by dendritic cells
Regulation of the innate immune system by autophagy: monocytes, macrophages, dendritic cells and antigen presentation. Nina Germic, et al. Cell Death Differ. 2019 Apr;26(4):715-727. PMC6460400, F4

Role of autophagy in antigen presentation by dendritic cells. Autophagy promotes the presentation of antigens on MHC class II molecules, but hinders their presentation on MHC class I molecules. a Autophagy supports presentation of exogenous phagocytosed antigens on MHC class II molecules. Extracellular proteins are phagocytosed, and LC3-II is recruited to phagosomal membranes enhancing fusion between phagosomes and lysosomes. Recruitment of MHC class II molecules to phagolysosomes and their loading with antigenic peptides is facilitated, leading to upregulation of MHC class II molecules on the surface of DCs and stimulation of CD4+ helper T cells. b Autophagosomes can target cytosolic proteins for lysosomal degradation, delivering them to the MHC class II loading compartment. This classical autophagy pathway enables MHC class II presentation of intracellular antigens and gives rise to a CD4+ helper T cell response. c Autophagy compromises the presentation of antigens on MHC class I molecules through their increased internalization. LC3-II molecules recruit the internalization machinery to MHC class I molecules on the surface of DCs and target them for intracellular transport, reducing CD8+ cytotoxic T cell responses

Possible Homo sapiens genes, matched automatically to the figure's text: CD8A, CD8B, CD4
